YHP1 (SGD:S000002859)
GO-CAM causal activity model. Organism: Saccharomyces cerevisiae S288C.

Annotated activities:
- YHP1 has RNA polymerase II transcription regulatory region sequence-specific DNA binding [PMID 10705372]
- YHP1 acts in negative regulation of transcription by RNA polymerase II (part of G1/S transition of mitotic cell cycle) [PMID 12464633]
- YHP1 acts in negative regulation of transcription by RNA polymerase II [PMID 10705372]
Other statements:
- YHP1 (located in chromatin) [PMID 12464632]